Bioretrosynthetic construction of a didanosine biosynthetic pathway
Bioretrosynthetic construction of a didanosine biosynthetic pathway. William R. Birmingham, et al. Nat Chem Biol. 2014 May;10(5):392-399. PMC4017637, F6

(a) The original proposed three enzyme biosynthetic pathway. (b) The full pathway including the ATP regeneration cycle after identifying the kinase progenitor for phosphorylation of dideoxyribose and recognizing inhibition of PPM by nucleotide substrates and products. (c) The two step didanosine biosynthetic pathway as a result of the discovered bypass activity of the engineered RK. Dashed arrows indicate expected degradation products.
